rhododendrol
Homo sapiens, Comparative Toxicogenomics Database, MeSH C115945

Rhododendrol results in increased expression of mRNA:
- GADD45A (PMID 26867644)

Interactions in context:
- Acetylcysteine inhibits the reaction [rhododendrol results in increased expression of DDIT3 mRNA] (PMID 26867644)
- Acetylcysteine inhibits the reaction [rhododendrol results in increased expression of GADD45A mRNA] (PMID 26867644)

Effects on cell and tissue processes:
- Acetylcysteine inhibits the reaction [rhododendrol results in increased positive regulation of cell death], in Melanocytes, Cells, Cultured (PMID 26867644)
- rhododendrol results in increased positive regulation of cell death, in Melanocytes, Cells, Cultured (PMID 26867644)
- Acetylcysteine inhibits the reaction [rhododendrol results in increased positive regulation of reactive oxygen species biosynthetic process], in Melanocytes, Cells, Cultured (PMID 26867644)
- rhododendrol results in increased positive regulation of reactive oxygen species biosynthetic process, in Melanocytes, Cells, Cultured (PMID 26867644)
